Heat map of metabolite changes in the midvein of oilseed rape leaves during senescence
Metabolomics of laminae and midvein during leaf senescence and source–sink metabolite management in Brassica napus L. leaves. Gilles Clément, et al. J Exp Bot. 2018 Feb 6;69(4):891-903. PMC5853214, F3

Heat map of metabolite changes in the midvein of oilseed rape leaves during senescence. The main vein of leaves was harvested from plants grown under low (LN) or high (HN) nitrate conditions. Metabolite concentrations were determined as the peak area in GC-MS analyses normalized to sample fresh weight. Log2 of the ratios of the metabolite concentrations to their value in the youngest leaf of the high nitrate treatment (HNV15) are presented on a metabolic pathway representation by shades of red or blue colours according to the scale bar. The stage of senescence of each leaf rank is indicated by shades of colours from yellow (more senescent old leaf) to green (less senescent young leaf) according to the scale bar. Data represent mean values of four biological replicates for each leaf rank and time point. V3 to V11 or V15, midvein harvested from the different leaf ranks, from the oldest (V3) to the youngest V11 and V15 for LN- and HN-grown plants, respectively.
